Organism: Thermotoga neapolitana (strain ATCC 49049 / DSM 4359 / NBRC 107923 / NS-E)

Member: Phosphate acyltransferase, gene plsX (CTN_0539), UniProt B9K6Y2, EC 2.3.1.274
  a fatty acyl-[ACP] + phosphate = an acyl phosphate + holo-[ACP] [RHEA:42292]
  Location: Cytoplasm
  Evidence for the pathway: by sequence model

Pathway: phospholipid metabolism (lipid metabolism) in Thermotoga neapolitana (strain ATCC 49049 / DSM 4359 / NBRC 107923 / NS-E).
